# YodB/CatR - Bacillales

Organism: Bacillales
Source: RegPrecise 3
Regulator type: Transcription factor
Regulation mode: repressor
Genomes: Oceanobacillus iheyensis HTE831 (3 genes); Bacillus subtilis subsp. subtilis str. 168 (6 genes); Bacillus cereus ATCC 14579 (7 genes); Bacillus halodurans C-125 (5 genes); Bacillus licheniformis DSM 13 (8 genes); Bacillus pumilus SAFR-032 (6 genes); Paenibacillus sp. JDR-2 (5 genes); Bacillus amyloliquefaciens FZB42 (5 genes); Anoxybacillus flavithermus WK1 (2 genes)
Most common sites: ACTTACTTTTTTATAGT, AATTACATAAAGTAAGT, ACATACTATTTGTAAGT, AGTTACATTTAGTAAGC, GCTTACTAAATGTAACT, ACTTACACAAAGTAATT

Regulated gene orthologs, most conserved first:
- catE (Catechol-2,3-dioxygenase subunit): 7 of 9 genomes (OB0442, BSU08240, BH3305, BLi00862, BPUM_3530, Pjdr2_2046, RBAM_008430)
- yodC (Putative NAD(P)H nitroreductase): 7 of 9 genomes (BSU19550, BC4045, BH2236, BLi02275, BPUM_1876, RBAM_019310, Aflv_1959)
- yodB (Transcriptional regulator of oxidative stress, HxlR family): 7 of 9 genomes (BSU19540, BC5197, BLi02274, BPUM_1875, Pjdr2_4807, RBAM_019300, Aflv_1958)
- spxA (RNA polymerase-binding transcriptional regulator of oxidative stress response): 5 of 9 genomes (BSU11500, BC1188, BLi01238, BPUM_1077, RBAM_011500)
- catD (Catechol-2,3-dioxygenase membrane subunit): 4 of 9 genomes (BSU08230, BH3304, BLi00861, RBAM_008420)
- azoR1 (FMN-dependent NADH-azoreductase): 3 of 9 genomes (BSU19230, BLi02245, Pjdr2_4953)
- ribB (GTP cyclohydrolase II( EC 3.5.4.25 )): 3 of 9 genomes (BC3388, BPUM_3531, Pjdr2_1365)
- ribD (Diaminohydroxyphosphoribosylaminopyrimidine deaminase (EC 3.5.4.26) / 5-amino-6-(5-phosphoribosylamino)uracil reductase (EC 1.1.1.193)): 2 of 9 genomes (BC3387, BPUM_3532)
- catR (Transcriptional regulator of oxidative stress response, HxlR family): 2 of 9 genomes (BC3389, BLi00860)
- azoR2 (FMN-dependent NADH-azoreductase): 1 of 9 genomes (BC2194)
- BH3304 (Putative membrane protein): 1 of 9 genomes (BH3304)
- BH3305 (Glyoxalase family protein): 1 of 9 genomes (BH3305)
- BH1510 (Putative oxidoreductase): 1 of 9 genomes (BLi02273)
- ytkL (Metal-dependent hydrolase): 1 of 9 genomes (Pjdr2_2045)

Biological process: Oxidative stress response
Effector: Diamide; Quinone
Regulator family: HxlR
